Pathway figure: Model for TAZ involvement in CKD progression
Paper: Deregulation of Hippo–TAZ pathway during renal injury confers a fibrotic maladaptive phenotype. Sandybell Anorga, et al. FASEB J. 2018 May;32(5):2644-2657. PMC5901380, Figure 10
Possible Homo sapiens genes, matched automatically to the figure's text: TGFB1

Caption: Model for TAZ involvement in CKD progression. Increased TGF-β1 expression in response to renal injury (e.g., UUO or AA) serves as an upstream regulator of renal TAZ activation. Elevated epithelial TAZ expression promotes fibrotic factor induction/secretion (e.g., CTGF, fibronectin), epithelial plasticity and growth inhibition via SMAD3-dependent CTGF up-regulation. CTGF secretion downstream of TAZ induction contributes to renal epithelial cell–cell crosstalk via nonautocrine mechanisms. TAZ is also necessary for TGF-β1-mediated induction of profibrotic genes, suggesting multiple modes of TAZ involvement in maladaptive repair pathways linked to CKD progression.
